FBXW8 (F-box and WD repeat domain containing 8)
Signalling relations curated in SPIKE. Organism: Homo sapiens.

Downstream: FBXW8 inhibits (-) CCND1 by ubiquitination [Okabe 2006, PMID 17205132]
Interacts with: SKP1 (Y2H) [PMID 17145710]